Atp5f1d (MGI:MGI:1913293)
GO-CAM causal activity model. Organism: Mus musculus.

Annotated activities:
- Atp5f1d acts causally upstream of or within proton transmembrane transport [sequence orthology: GO_REF:0000008]
- Atp5f1d has proton transmembrane transporter activity [sequence orthology: GO_REF:0000008]
Other statements:
- Atp5f1d (located in mitochondrial envelope) [sequence orthology: GO_REF:0000008]
- Atp5f1d (located in mitochondrial inner membrane) [high throughput direct assay: PMID 12865426]
- Atp5f1d (located in mitochondrion) [high throughput direct assay: PMID 18614015]
- Atp5f1d (part of proton-transporting ATP synthase complex) [sequence orthology: GO_REF:0000008]